Lanopepden
KEGG drug group DG01861

[Members]
  D10712  Lanopepden (USAN/INN)
  D10713  Lanopepden mesylate (USAN)
